Candidate Homo sapiens genes, from OCR of the figure and alias matching: IFITM1, EPSTI1, PLSCR1, OAS2, MX1, MX2, IRF9, DHX58, HERC6, STAT1, PARP9, SAMD9, DDX60, PARP12, SP110, ATN1, OAS3, TOP1, OGDH, EGFR, IFI44, EIF2AK2, UBC, ISG15, MAVS, USP18, ATG12, APP, SRC, ELAVL1, IRF1, POLR2F, XAF1, BCL6, NOD2, BIRC2

Caption: Protein–protein interaction (PPI) network in cluster 1 from the MCODE sub-network analysis. (A) The interaction network and functional enrichment analysis of the 23 molecules in cluster 1 were obtained from the STRING database. Molecules involved in the type I interferon signaling pathway are colored in red, the defense response-related molecules are colored in blue, the immune response-related molecules are colored in green, and the cytokine response-related molecules are colored in yellow. (B) The interaction network was validated using NetworkAnalyst with the International Molecular Exchange (IMEx) PPI database. The molecules that are involved in interferon signaling and cytokine signaling in the immune system are indicated in the red frame.
Paper: Deduction of Novel Genes Potentially Involved in Keratinocytes of Type 2 Diabetes Using Next-Generation Sequencing and Bioinformatics Approaches. En-Shyh Lin, et al. J Clin Med. 2019 Jan;8(1):73. PMC6352191, F6
Pathway figure: Protein–protein interaction (PPI) network in cluster 1 from the MCODE sub-network analysis
